Cartoon of the primary iron homeostasis pathways in P
The response regulator BqsR/CarR controls ferrous iron (Fe2+) acquisition in Pseudomonas aeruginosa. Alexander Paredes, et al. bioRxiv. 2025 Oct 11;NA(NA). PMC12632288, F7

Cartoon of the primary iron homeostasis pathways in P. aeruginosa and their relationships to BqsRS. Under oxic conditions, chelated Fe3+-siderophore complexes such as pyoverdine are shuttled into the periplasm by outer membrane proteins such as FpvA and FptA. Fe3+-citrate uptake is accomplished by FecA. Iron protoporphyrin IX (heme b) is sensed and imported by the HasR/PhuR system. These chelated iron complexes are typically brought into the cytosol via ABC transporters, although other mechanism may strip the chelates of the iron itself. Under anoxic conditions, Fe2+ is thought to diffuse into the periplasm through outer membrane porins or may be generated in the periplasmic space by ferric reductases. The Feo system then transports Fe2+ into the cytosol. The Fe2+-specific TCS BqsRS directly senses Fe2+ and dynamically regulates feo (among other genes), which is shown here for the first time

Text mining of the figure suggests these Homo sapiens genes: NDP
